Relations of Homo sapiens EXOC1L in Comparative Toxicogenomics Database, through Pathway Commons

EXOC1L is affected by S-(1,2-dichlorovinyl)-L-cysteine [PMID 35811015]; benzo[a]pyrene [PMID 27901495].